SBML model, repository matthiaskoenig/sbmlutils: Neuron_ZNS.ode

XPP model
This model was converted from XPP ode format to SBML using sbmlutils-0.1.5a6.
# Adoped from Pinsky-Rinzel CA3 pyramidal cell model # Pinsky and Rinzel, J Comput Neurosci 1994;1:39-60. # K(ATP) channel was inserted into the model. # Parameters for K(ATP) channels are from Koyto model # Matsuoka et al. Prog Biophys Mol Biol 2004;85:279-299. # Simulation results were mimicked by the data from H19-7 cells. # Simulation of zonisamide (ZNS) effect on CA3 pyramidal cells # Implemented by Drs. Sheng-Nan Wu and Chin-Wei Huang
# initial conditions init Vs=-60 Vd=-60
# Parameter values par ip0=0.75 par gLs=0.1 gLd=0.1 gKdr=15 gCa=1 gKahp=0.8
# Parameter values: simulate ZNS effect final_gNa=17 final_gKCa=40, par init_gKCa=20 final_gKCa=40 par init_gNa=18 final_gNa=17 par VNa=60 VCa=80 VK=-75 VL=-60 Vsyn=0 par gc=2.1 pp=0.5 Cm=3 par alphac=2 betac=0.1 par tstim=8.0e3 n=500 par gkatp=0.0236*(4^0.24) par iatp=0.1 par natp=50 gKC=if(t<tstim)then(init_gKCa)else(final_gKCa) gNa=if(t<tstim)then(init_gNa)else(final_gNa)
# Output cols are t, ODEs, AUXs in order, here: # t versus vd cad hs ns sd cd qd gqk gkc Vs'=(-gLs*(Vs-VL)-gNa*(Minfs(Vs)^2)*hs*(Vs-VNa)-gKdr*ns*(Vs-VK)-gkatp*natp*poatp*(Vs-VK)+(gc/pp)*(Vd-Vs)+Ip0/pp)/Cm Vd'=(-gLd*(Vd-VL)-ICad-gKahp*qd*(Vd-VK)-gKC*cd*chid*(Vd-VK)-gkatp*natp*poatp*(Vd-VK)+(gc*(Vs-Vd))/(1.0-pp))/Cm Cad'= -0.13*ICad-0.075*Cad hs'= alphahs(Vs)-(alphahs(Vs)+betahs(Vs))*hs ns'= alphans(Vs)-(alphans(Vs)+betans(Vs))*ns sd'= alphasd(Vd)-(alphasd(Vd)+betasd(Vd))*sd cd'= alphacd(Vd)-(alphacd(Vd)+betacd(Vd))*cd qd'= alphaqd-(alphaqd+betaqd)*qd
# Pyramidal cell functions ICad = gCa*sd*sd*(Vd-VCa) alphams(v) = 0.32*(-46.9-v)/(exp((-46.9-v)/4.0)-1.0) betams(v) = 0.28*(v+19.9)/(exp((v+19.9)/5.0)-1.0) Minfs(v) = alphams(v)/(alphams(v)+betams(v)) alphans(v) = 0.016*(-24.9-v)/(exp((-24.9-v)/5.0)-1.0) betans(v) = 0.25*exp(-1.0-0.025*v) alphahs(v) = 0.128*exp((-43.0-v)/18.0) betahs(v) = 4.0/(1.0+exp((-20.0-v)/5.0)) alphasd(v) = 1.6/(1.0+exp(-0.072*(v-5.0))) betasd(v) = 0.02*(v+8.9)/(exp((v+8.9)/5.0)-1.0) alphacd(v) = (1.0-heav(v+10.0))*exp((v+50.0)/11-(v+53.5)/27)/18.975+heav(v+10.0)*2.0*exp((-53.5-v)/27.0) betacd(v) = (1.0-heav(v+10.0))*(2.0*exp((-53.5-v)/27.0)-alphacd(v)) alphaqd = min(0.00002*Cad,0.01) betaqd = 0.001 chid = min(Cad/250.0,1.0)
# Level of intracellular ATP concentration poatp = 0.8/(1+(iatp/0.023)^2)
# auxiliary equationns aux Ica=ICad aux gkq = gKahp*qd aux ikca = gKC*cd*chid*(Vd-VK) aux ina = gNa*(Minfs(Vs)^2)*hs*(Vs-VNa) aux ikatp = gkatp*natp*poatp*(Vs-VK)
# integrator params @ maxstor=1600000,total=2.0e4,bound=10000,xlo=0,xhi=2.0e4,ylo=-90,yhi=40 @ meth=cvode,atol=0.0001,toler=0.0001,dt=0.05
done
This file has been produced by sbmlutils.
Copyright © 2017 Matthias Koenig
Redistribution and use of any part of this model, with or without modification, are permitted provided that the following conditions are met:
Redistributions of this SBML file must retain the above copyright notice, this list of conditions and the following disclaimer.
Redistributions in a different form must reproduce the above copyright notice, this list of conditions and the following disclaimer in the documentation and/or other materials provided with the distribution.


Rules and equations
- d(vs)/dt = ((-gls) * (vs - vl) - gna * minfs(vs)^2 * hs * (vs - vna) - gkdr * ns * (vs - vk) - gkatp * natp * poatp * (vs - vk) + gc / pp * (vd - vs) + ip0 / pp) / cm
- d(vd)/dt = ((-gld) * (vd - vl) - icad - gkahp * qd * (vd - vk) - gkc * cd * chid * (vd - vk) - gkatp * natp * poatp * (vd - vk) + gc * (vs - vd) / (1 - pp)) / cm
- d(cad)/dt = (-0.13) * icad - 0.075 * cad
- d(hs)/dt = alphahs(vs) - (alphahs(vs) + betahs(vs)) * hs
- d(ns)/dt = alphans(vs) - (alphans(vs) + betans(vs)) * ns
- d(sd)/dt = alphasd(vd) - (alphasd(vd) + betasd(vd)) * sd
- d(cd)/dt = alphacd(vd) - (alphacd(vd) + betacd(vd)) * cd
- d(qd)/dt = alphaqd - (alphaqd + betaqd) * qd
- gkc = {init_gkca if t < tstim; otherwise final_gkca}
- gna = {init_gna if t < tstim; otherwise final_gna}
- icad = gca * sd * sd * (vd - vca)
- alphaqd = min(2e-05 * cad, 0.01)
- betaqd = 0.001
- chid = min(cad / 250, 1)
- poatp = 0.8 / (1 + (iatp / 0.023)^2)
- ica = icad
- gkq = gkahp * qd
- ikca = gkc * cd * chid * (vd - vk)
- ina = gna * minfs(vs)^2 * hs * (vs - vna)
- ikatp = gkatp * natp * poatp * (vs - vk)
- t = time

Functions
- max(x, y) = {x if x > y; otherwise y}
- min(x, y) = {x if x < y; otherwise y}
- heav(x) = {0 if x < 0; 0.5 if x = 0; 1 if x > 0; otherwise 0}
- mod(x, y) = {x - y * ceiling(x / y) if x < 0 xor y < 0; otherwise x - y * floor(x / y)}
- alphams(v) = 0.32 * (-46.9 - v) / (exp((-46.9 - v) / 4) - 1)
- betams(v) = 0.28 * (v + 19.9) / (exp((v + 19.9) / 5) - 1)
- minfs(v) = alphams(v) / (alphams(v) + betams(v))
- alphans(v) = 0.016 * (-24.9 - v) / (exp((-24.9 - v) / 5) - 1)
- betans(v) = 0.25 * exp(-1 - 0.025 * v)
- alphahs(v) = 0.128 * exp((-43 - v) / 18)
- betahs(v) = 4 / (1 + exp((-20 - v) / 5))
- alphasd(v) = 1.6 / (1 + exp((-0.072) * (v - 5)))
- betasd(v) = 0.02 * (v + 8.9) / (exp((v + 8.9) / 5) - 1)
- alphacd(v) = (1 - heav(v + 10)) * exp((v + 50) / 11 - (v + 53.5) / 27) / 18.975 + heav(v + 10) * 2 * exp((-53.5 - v) / 27)
- betacd(v) = (1 - heav(v + 10)) * (2 * exp((-53.5 - v) / 27) - alphacd(v))

Parameters
vs (vs = -60) = -60; vd (vd = -60) = -60; ip0 (ip0 = 0.75) = 0.75; gls (gls = 0.1) = 0.1; gld (gld = 0.1) = 0.1; gkdr (gkdr = 15) = 15; gca (gca = 1) = 1; gkahp (gkahp = 0.8) = 0.8; init_gkca (init_gkca = 20) = 20; final_gkca (final_gkca = 40) = 40; init_gna (init_gna = 18) = 18; final_gna (final_gna = 17) = 17
vna (vna = 60) = 60; vca (vca = 80) = 80; vk (vk = -75) = -75; vl (vl = -60) = -60; vsyn (vsyn = 0) = 0; gc (gc = 2.1) = 2.1; pp (pp = 0.5) = 0.5; cm (cm = 3) = 3; alphac (alphac = 2) = 2; betac (betac = 0.1) = 0.1; tstim (tstim = 8.0e3) = 8000; n (n = 500) = 500
gkatp = 0; iatp (iatp = 0.1) = 0.1; natp (natp = 50) = 50; cad = 0; hs = 0; ns = 0; sd = 0; cd = 0; qd = 0

Initial assignments
- gkatp = 0.0236 * 4^0.24